Curated chemical-gene interactions, Comparative Toxicogenomics Database
Organism: Clarias gariepinus

Interactions in context:
- [the compound co-treated with Hexachlorocyclohexane co-treated with Polychlorinated Biphenyls co-treated with 2,4-dichlorophenol co-treated with 2,4,6-trichlorophenol] results in increased expression of CYP1A protein (PMID 16152969)

Compound: Hexachlorobenzene (MeSH D006581)
